Organism: Corynebacterium glutamicum (strain ATCC 13032 / DSM 20300 / JCM 1318 / BCRC 11384 / CCUG 27702 / LMG 3730 / NBRC 12168 / NCIMB 10025 / NRRL B-2784 / 534)

Member: Pup--protein ligase, gene pafA (Cgl1494), UniProt Q8NQE1, EC 6.3.1.19
  ATP + [prokaryotic ubiquitin-like protein]-L-glutamate + [protein]-L-lysine = ADP + phosphate + N(6)-([prokaryotic ubiquitin-like protein]-gamma-L-glutamyl)-[protein]-L-lysine. PMID:22910360
  Function: Catalyzes the covalent attachment of the prokaryotic ubiquitin-like protein modifier Pup to the proteasomal substrate proteins, thereby targeting them for proteasomal degradation. This tagging system is termed pupylation. The ligation reaction involves the side-chain carboxylate of the C-terminal glutamate of Pup and the side-chain amino group of a substrate lysine.
  Evidence for the pathway: by sequence model
Member: Prokaryotic ubiquitin-like protein Pup, gene pup (Cgl1495), UniProt Q8NQE0
  Function: Protein modifier that is covalently attached to lysine residues of substrate proteins, thereby targeting them for proteasomal degradation. The tagging system is termed pupylation.
  Evidence for the pathway: by sequence model

Pathway: proteasomal Pup-dependent pathway (protein degradation) in Corynebacterium glutamicum (strain ATCC 13032 / DSM 20300 / JCM 1318 / BCRC 11384 / CCUG 27702 / LMG 3730 / NBRC 12168 / NCIMB 10025 / NRRL B-2784 / 534).
